Organism: Drosophila melanogaster

Components:
1. cm (UniProt O76928)
2. g (AP-3 complex subunit delta, UniProt P54362)
3. or (UniProt Q9W1E8)
4. rb (UniProt Q9W4K1)

Evidence: biological system reconstruction evidence based on inference from background scientific knowledge used in manual assertion (ECO:0005547)
References: PMID 11598180

Complex: Adaptor complex AP-3
Complex Portal accession: CPX-2727

Adaptor complex that orchestrates the formation of membrane coats that mediate cargo selection and vesicle budding, for example by linking clathrin to the membrane surface of trans-Golgi network vesicles. AP-3 is associated with endosomes and, to a less extent, the trans-Golgi network and appears to function independently of clathrin. Drosophila AP-3 genes were first linked to defects in the biogenesis of visual pigment granules.

Gene Ontology: cargo adaptor activity (GO:0140312); AP-3 adaptor complex (GO:0030123); vesicle-mediated transport (GO:0016192)